SynGO synapse annotation of Rock2
GO-CAM causal activity model. Organism: Mus musculus.
Rationale: Hippocampal neurons of ROCK2 heterozygous mice showed reduced spine density accompanied by increased spine width and length. The density of excitatory synapses were also reduced. The mutant neurons also show reductions in mEPSC frequencies and amplitudes with depressed input/output curves. Impairments in spatial learning and memory and in fear conditioning paradigms were also observed.. Experimental description: Materials and Methods "The Rock1+/- and Rock2+/- mice were gifted from Dr. Robert W. Caldwell of Augusta University"
Gene products: Rock2

Annotated activities:
1. activity of Rock2 [cell-based assay, confocal microscopy, electron microscopy, knockout, patch-clamp recording: PMID 30826947]
   part of: regulation of synapse maturation (occurs in Schaffer collateral - CA1 synapse) [PMID 30826947]